# CD8A
Organism: Homo sapiens
Identifier: P01732
Protein name: T-cell surface glycoprotein CD8 alpha chain

Regulation collected from pathway and interaction resources:
HLA-G (HLA class I histocompatibility antigen, alpha chain G) activates CD8A [BioGRID, CellChatDB, HINT, HPRD, Wang; PMID 1908512, 10809759, 12853576, 10843658]
LCK (Tyrosine-protein kinase Lck) acts on CD8A [HINT, HPRD, NetPath, PhosphoPoint, SPIKE, Wang; PMID 11034334, 14500983, 8814252, 16818755]
HLA-A (HLA class I histocompatibility antigen, A alpha chain) activates CD8A [BioGRID, CellChatDB, HINT, HPRD, KEGG, Lit-BM-17, Wang; PMID 9177355, 10809759, 21645925]
HLA-B (HLA class I histocompatibility antigen, B alpha chain) activates CD8A [CellChatDB, HINT, HPRD, Wang; PMID 10809759, 12853576, 9331948]
HLA-C (HLA class I histocompatibility antigen, C alpha chain) activates CD8A [CellChatDB, HINT, HPRD, Wang; PMID 10809759, 12853576, 12899833]
B2M+CHEBI:166824+HLA-A complex activates CD8A [SIGNOR; PMID 21954283]
B2M+CHEBI:166824+HLA-B complex activates CD8A [SIGNOR; PMID 21954283]
B2M+CHEBI:166824+HLA-C complex activates CD8A [SIGNOR; PMID 21954283]
B2M+CHEBI:166824+HLA-E complex activates CD8A [SIGNOR; PMID 21954283]
B2M+CHEBI:166824+HLA-F complex activates CD8A [SIGNOR; PMID 21954283]
B2M+CHEBI:166824+HLA-G complex activates CD8A [SIGNOR; PMID 21954283]
CEACAM5 (Cell adhesion molecule CEACAM5) acts on CD8A [CellPhoneDB, ICELLNET, LRdb, connectomeDB2020; PMID 24104458]
HLA-E (HLA class I histocompatibility antigen, alpha chain E) activates CD8A [CellChatDB, HPRD, Wang; PMID 10809759]
Signalling regulators without a cited paper, each activates CD8A: CD2, CD38, CD4 [Wang]; HLA-F [CellChatDB, Wang]
Signalling regulators without a cited paper, each inhibits CD8A: CD28, CD80, CD86 [Wang]
SATB1 (DNA-binding protein SATB1) induces transcription of CD8A [ExTRI, GEREDB, HTRI, HTRIdb, DoRothEA confidence D; PMID 10800076, 11937547, 18722016, 9218488]
GATA3 (Trans-acting T-cell-specific transcription factor GATA-3) induces transcription of CD8A [ARACNe-GTEx, DoRothEA-A, HTRI, HTRIdb, SIGNOR, TRRUST, DoRothEA confidence A; PMID 11937547, 8413295]
RUNX3 (Runt-related transcription factor 3) induces transcription of CD8A [ExTRI, GEREDB, NTNU.Curated; PMID 14500656, 23018457]
ETS1 (Protein C-ets-1) induces transcription of CD8A [RegNetwork, SIGNOR, TRED, TRRUST, DoRothEA confidence A; PMID 8413295]
FOXP3 (Forkhead box protein P3) regulates transcription of CD8A [HTRIdb; PMID 20554955]
ID2 (DNA-binding protein inhibitor ID-2) induces transcription of CD8A [NTNU.Curated; PMID 17086188]
NOTCH1 (Neurogenic locus notch homolog protein 1) represses transcription of CD8A [TFactS; PMID 9881968]
RBPJ (Recombining binding protein suppressor of hairless) represses transcription of CD8A [TFactS; PMID 9881968]
hsa-miR-196b-5p targets the mRNA of CD8A [miRTarBase; PMID 23359619]
Binding partners, no direction known: B2M [HINT, HPRD, Wang; PMID 21645925, 36018322, 9177355, 11914379]; CD3D [HPRD, Lit-BM-17, Wang; PMID 12215456]; CD8A [BioGRID, HINT, HPRD, NetPath; PMID 8127870, 9550407, 17243170, 21645925, 36018322, 36271158, 9177355, 8814252]; CD8B [HPRD, Wang; PMID 10623829, 10809759, 3145195, 9550407]

Intercellular roles and location: adhesion, cell adhesion, cell surface, cell surface ligand, extracellular, intracellular, ligand, plasma membrane, plasma membrane transmembrane, receptor, secreted, transmembrane
NetPath pathways: T Cell Receptor (TCR)